cystic fibrosis transmembrane conductance regulator (cftr) and beta 2 adrenergic receptor (b2ar) pathway
Signed pathway graph from BioCarta. Organism: Homo sapiens.
Genes (2): ADCY1, CFTR

Ligand/B2AR/G-gamma/G-beta is a complex of Ligand, B2AR/G-alpha-s/G-gamma/G-beta/GDP
G-alpha-s/GTP is a complex of Ligand, B2AR/G-alpha-s/G-gamma/G-beta/GDP
G-alpha-s/GTP activates or gives rise to (+) ADCY1
ADCY1 activates or gives rise to (+) cAMP
CFTR is released or formed from Ligand/B2AR/G-gamma/G-beta, PKA/CFTR/Ezrin/EBP500/EBP50
CFTR activates or gives rise to (+) Cl -
ATP activates or gives rise to (+) cAMP
Ligand/B2AR/G-gamma/G-beta/PKA/CFTR/Ezrin/EBP50/EBP50 is a complex of cAMP, Ligand/B2AR/G-gamma/G-beta, PKA/CFTR/Ezrin/EBP500/EBP50